MNXR169656: reaction in the MetaNetX namespace

Reaction: L-methionyl-[protein] + a quinone + H2O = L-methionyl-(R)-S-oxide-[protein] + a quinol
Not balanced or not checked.

The same reaction in each source database:
- Rhea 51296: L-methionyl-[protein] + a quinone + H2O = L-methionyl-(R)-S-oxide-[protein] + a quinol
